MNXR169687: reaction in the MetaNetX namespace

Reaction: reduced [NADPH--hemoprotein reductase] + chenodeoxycholate + O2 = oxidized [NADPH--hemoprotein reductase] + alpha-muricholate + H2O
Not balanced or not checked.
Compounds:
- reduced [NADPH--hemoprotein reductase] (MNXM1090405; rheaG:11964)
- chenodeoxycholate (MNXM727182; chebi:36234), C24H39O4, charge -1, SMILES C[C@H](CCC(=O)[O-])[C@H]1CC[C@H]2[C@@H]3[C@H](O)C[C@@H]4C[C@H](O)CC[C@]4(C)[C@H]3CC[C@]12C
- O2 (MNXM735438; chebi:15379), O2, charge 0, SMILES O=O
- oxidized [NADPH--hemoprotein reductase] (MNXM1090406; rheaG:11965)
- alpha-muricholate (MNXM735765; chebi:134116), C24H39O5, charge -1, SMILES C[C@H](CCC(=O)[O-])[C@H]1CC[C@H]2[C@@H]3[C@H](O)[C@@H](O)[C@@H]4C[C@H](O)CC[C@]4(C)[C@H]3CC[C@]12C
- H2O (WATER; mnx:WATER), H2O, charge 0, SMILES [H]O[H]

The same reaction in each source database:
- Rhea 51448: chenodeoxycholate + reduced [NADPH--hemoprotein reductase] + O2 = alpha-muricholate + oxidized [NADPH--hemoprotein reductase] + H2O + H(+)
